Sesn2 (MGI:MGI:2651874)
Organism: Mus musculus
Type: Gene Ontology causal activity model

Annotated activities:
- Sesn2 has PH domain binding; input PR:000050596; occurs in cellular_component; occurs in liver [physical interaction: PMID 31915252]
- Sesn2 acts causally upstream of or within fatty acid beta-oxidation [genetic interaction: PMID 22958918]
- Sesn2 acts causally upstream of or within D-glucose import across plasma membrane [mutant phenotype: PMID 22958918]
- Sesn2 acts causally upstream of or within regulation of cAMP/PKA signal transduction [mutant phenotype: PMID 22958918]
- Sesn2 acts causally upstream of or within protein localization to plasma membrane (input Akt1) [sequence orthology: PMID 31915252]
- Sesn2 acts causally upstream of or within TORC2 signaling [sequence orthology: PMID 31915252]
- Sesn2 acts causally upstream of or within activation of protein kinase activity (output PR:000050596) [direct assay: PMID 31915252]
- Sesn2 acts causally upstream of or within regulation of protein phosphorylation [mutant phenotype: PMID 22958918]
- Sesn2 acts causally upstream of or within mitochondrial DNA metabolic process [mutant phenotype: PMID 22958918]
- Sesn2 acts causally upstream of or within positive regulation of lipophagy [mutant phenotype: PMID 22958918]
- Sesn2 acts causally upstream of or within positive regulation of phosphatidylinositol 3-kinase/protein kinase B signal transduction [mutant phenotype: PMID 22958918]
- Sesn2 acts causally upstream of or within response to glucose [mutant phenotype: PMID 22958918]
- Sesn2 acts causally upstream of or within glucose homeostasis [genetic interaction: PMID 22958918]
- Sesn2 acts causally upstream of or within mitochondrion organization [mutant phenotype: PMID 22958918]
- Sesn2 acts causally upstream of or within regulation of gluconeogenesis [mutant phenotype: PMID 22958918]
- Sesn2 acts causally upstream of or within triglyceride homeostasis [mutant phenotype: PMID 22958918]
- Sesn2 acts causally upstream of or within response to insulin [genetic interaction: PMID 22958918]
Other statements:
- Sesn2 (part of GATOR2 complex) [sequence orthology: PMID 31915252]